D-galactonate degradation in Ralstonia nicotianae (strain ATCC BAA-1114 / GMI1000) (Ralstonia solanacearum)

Class: Carbohydrate acid metabolism

Sub-pathway: D-glyceraldehyde 3-phosphate and pyruvate from D-galactonate
Step 1 of 3: D-galactonate dehydratase, gene dgoD (RSc2751), UniProt Q8XVS8, EC 4.2.1.6
  D-galactonate = 2-dehydro-3-deoxy-D-galactonate + H2O [RHEA:18649]
  Cofactors: Mg(2+)
  Function: Catalyzes the dehydration of D-galactonate to 2-keto-3-deoxy-D-galactonate.
  Evidence for the pathway: by sequence model
